# CEACAM7
Organism: Homo sapiens
Protein name: Cell adhesion molecule CEACAM7

Receptors in cell-cell communication lists:
- CEACAM6 (Cell adhesion molecule CEACAM6): listed by Cellinker (via LIANA), NicheNet v2
- CEACAM3 (Cell adhesion molecule CEACAM3): listed by NicheNet v2
- CEACAM5 (Cell adhesion molecule CEACAM5): listed by NicheNet v2